Caption: The cytosolic calcium concentration [Ca2+]c can be increased (fat upward arrow) by either calcium influx from the extracellular space through the voltage-dependent calcium channel (VDCC) or N-methyl-D-aspartate (NMDA) glutamate receptor on the plasma membrane (PM) or by calcium release from the endoplasmic reticulum (ER) through either the inositol 1,4,5-trisphosphate receptor (InsP3R) or the ryanodine receptor (RYR). Calcium releases from the ER through either InsP3R and/or RYR decreases the ER calcium concentration and increase cytosolic calcium concentrations. Increased [Ca2+]c also leads to an increase in the mitochondrial calcium concentration. Excessive and abnormal increase in the [Ca2+]c activates calcium-dependent calpain and activates caspase, resulting in apoptosis. Abnormal elevation of mitochondrial calcium concentration can collapse mitochondrial membrane potential (MtPTP), release cytochrome C from mitochondria to cytosol, activate caspase 9 and 3 and trigger intrinsic pathway apoptosis. Depletion of ER calcium itself may induce apoptosis directly by inhibiting normal protein synthesis. Isoflurane can increase the [Ca2+]c by activating gamma-aminobutyric acid A (GABAA) receptors, which depolarize the PM and activate the L-type VDCC and result in calcium influx. Isoflurane also activates the InsP3Rs and RYRs, causing calcium release from the ER. Excessive and abnormal activation of GABAA, InsP3R and RYR by isoflurane may cause the above calcium dysregulation and cell death by apoptosis. In accordance, the antagonists for the GABAA receptor (bicuculline), the L-type VDCC (nicardipine), InsP3R (xestospongin C) and RYR (dantrolene) have all been shown to inhibit isoflurane-induced neuronal apoptosis. NMDA receptor activation plays an important role in formation and regulation of cytosolic calcium oscillation, which is important for gene regulation, neuronal differentiation and synaptogenesis in immature neurons. Ketamine inhibits the NMDA receptor and therefore suppresses cytosolic calcium oscillation, which results in the damage of synaptogenesis and neuronal apoptosis in immature neurons.
Paper: The Role of Calcium Dysregulation in Anesthetic-Mediated Neurotoxicity. Huafeng Wei. Anesth Analg. ;113(5):972-974. PMC3201768, F1
Pathway figure: Calcium Dysregulation in Anesthetic-Mediated Neurotoxicity
